# Glycine regulon

Organism: Mycobacterium vanbaalenii PYR-1
Source: RegPrecise 3
Regulator type: RNA regulatory element
Size: 1 genes in 1 operons
Method: comparative genomics reconstruction; positions are relative to the first gene's start codon

Regulated operons:
- gcvB. Element: ATCGCCCTGTGCGGG... at -238 (score 46.7); CCCCGATGCCTCTGG... at -141 (score 34.3). Genes: gcvB (Mvan_3131): Glycine dehydrogenase [decarboxylating] (glycine cleavage system P protein) (EC 1.4.4.2).

Biological process: Glycine metabolism
Effector: Glycine
Regulator family: RF00504
Regulog: Glycine - Mycobacteriaceae
